MNXR199442: tubulin N-terminal N-acetyltransferase NAT9

Reaction: acetyl-CoA (MNXM1104266) + an N-terminal L-methionyl-[tubulin] (MNXM1563012) = an N-terminal-Nalpha-acetyl-L-methionyl-[protein] (MNXM1563014) + CoA (MNXM727276)
Not balanced or not checked.
Compounds:
- acetyl-CoA (MNXM1104266; chebi:57288), C23H34N7O17P3S, charge -4, SMILES CC(=O)SCCNC(=O)CCNC(=O)[C@H](O)C(C)(C)COP(=O)([O-])OP(=O)([O-])OC[C@H]1O[C@@H](N2C=NC3=C2N=CN=C3N)[C@H](O)[C@@H]1OP(=O)([O-])[O-]
- an N-terminal L-methionyl-[tubulin] (MNXM1563012; metacycM:N-terminal-Met-Tubulin), C5H11NOS*, charge 1, SMILES [*]C(=O)[C@@H]([NH3+])CCSC
- an N-terminal-Nalpha-acetyl-L-methionyl-[protein] (MNXM1563014; metacycM:N-terminal-NAc-L-methionyl-Tubulin), C7H12NO2S*, charge 0, SMILES [*]C(=O)[C@H](CCSC)NC(C)=O
- CoA (MNXM727276; chebi:57287), C21H32N7O16P3S, charge -4, SMILES CC(C)(COP(=O)([O-])OP(=O)([O-])OC[C@H]1O[C@@H](N2C=NC3=C2N=CN=C3N)[C@H](O)[C@@H]1OP(=O)([O-])[O-])[C@@H](O)C(=O)NCCC(=O)NCCS
EC numbers: 2.3.1.308 (tubulin N-terminal N-acetyltransferase NAT9)

The same reaction in each source database:
- MetaCyc RXN-22633: acetyl-CoA + an N-terminal L-methionyl-[tubulin] => an N-terminal-Nalpha-acetyl-L-methionyl-[protein] + coenzyme A + H+
